EC 3.3.1.1: adenosylhomocysteinase (BRENDA)
Reaction: S-adenosyl-L-homocysteine + H2O = L-homocysteine + adenosine
Class: Hydrolases > Acting on ether bonds > Thioether and trialkylsulfonium hydrolases
Synonyms: AdoHcyase, SAHase, S-adenosylhomocysteinase, S-adenosyl-L-homocysteine hydrolase, S-adenosylhomocysteine hydrolase, S-adenosylhomocysteine synthase, adenosylhomocysteine hydrolase, CUBP, Cytokinin binding protein CBP57, Liver copper binding protein, SAH hydrolase, AdoHyc hydrolase, SAHH, AHCY, PfSAHH, HsSAHH, PfAdoHcyHD, Sah1p, AdoHcyHD, AdoHcy hydrolase, amphiSAHH, LlSAHase, SAHase-like protein 1, SAH-L, Sah1, AtSAHH1, AtSAHH2, S-adenosyl homocysteine hydrolase, PF0343, SAHHB, SAHHA, S-AdoHcyase, tmSAHH, PaSAHase, BeSAHase, LvSAHH, S-adenosyl-homocysteine hydrolase, S-adenosyl-L-homocysteine hydrolases, SAHases
BRENDA pathways: methionine metabolism
KEGG pathways: Cysteine and methionine metabolism
MetaCyc pathways: L-methionine degradation I (to L-homocysteine); S-adenosyl-L-methionine salvage II